Sec22b: innate immunity interactions
Curated in InnateDB. Organism: Mus musculus.

- Eed interacts with Sec22b (physical association). coimmunoprecipitation, stem cell, embryo, PMID 24457600; affinity chromatography technology, PMID 24457600